A drug

## Properties
- Formula: C22H26FNO2. HCl
- Exact mass: 391.1714
- Mol weight: 391.9067

## Efficacy
- Antipsychotic, Dopamine D2 receptor antagonist

## Targets
- DRD2

## Pathways of the targets
- Neuroactive ligand-receptor interaction (hsa04080)
- Gap junction (hsa04540)

## Interactions
- Drug interaction

## Class
- Neuropsychiatric agent
- DG01478  Dopamine antagonist
- DG01474  Dopamine D2-receptor antagonist
- DG03200  Antipsychotic agent
- DG01940  Butyrophenone derivative

Name of this drug: Moperone hydrochloride (JAN)
KEGG drug D01105
Also called: Luvatren (TN)

## Classification
- Anatomical Therapeutic Chemical (ATC) classification > N NERVOUS SYSTEM > N05 PSYCHOLEPTICS > N05A ANTIPSYCHOTICS > N05AD Butyrophenone derivatives > N05AD04 Moperone
- Drug groups > Neuropsychiatric agent > DG01478  Dopamine antagonist > DG01474  Dopamine D2-receptor antagonist > DG00888  Moperone
- Drug groups > Neuropsychiatric agent > DG03200  Antipsychotic agent > DG01940  Butyrophenone derivative > DG00888  Moperone
- Target-based classification of drugs > G Protein-coupled receptors > Rhodopsin family > Dopamine > DRD2

## Comment
- Butyrophenone derivative
- ATC code: N05AD04
- Chemical structure group: DG00888

## Cross-references
- CAS: 3871-82-7
- PubChem: 7848168
- ChEBI: 31865
- LigandBox: D01105
- NIKKAJI: J383.183C
